Lipid IV(A) biosynthesis in Rickettsia massiliae (strain Mtu5)

Class: Glycolipid biosynthesis

Sub-pathway: lipid IV(A) from (3R)-3-hydroxytetradecanoyl-[acyl-carrier-protein] and UDP-N-acetyl-alpha-D-glucosamine
Step 6 of 6: Tetraacyldisaccharide 4'-kinase, gene lpxK (RMA_1126), UniProt A8F2K3, EC 2.7.1.130
  a lipid A disaccharide + ATP = a lipid IVA + ADP + H(+) [RHEA:67840]
  Function: Transfers the gamma-phosphate of ATP to the 4'-position of a tetraacyldisaccharide 1-phosphate intermediate (termed DS-1-P) to form tetraacyldisaccharide 1,4'-bis-phosphate (lipid IVA).
  Evidence for the pathway: by sequence model
